Relations of Homo sapiens MIR367 in Comparative Toxicogenomics Database, through Pathway Commons

MIR367 is affected by all-trans-retinoic acid [PMID 23903816]; methylmercury chloride [PMID 23903816].